4-chlorostyrene
Homo sapiens, Comparative Toxicogenomics Database, MeSH C422704

Interactions in context:
- CYP2E1 results in increased metabolism of and results in increased susceptibility to 4-chlorostyrene (PMID 22366341)
